MNXR142957: Ergosterol ester yeast specific exchange

Reaction: Ergosterol ester (yeast specific) (MNXM147104) [side 1] = Ergosterol ester (yeast specific) (MNXM147104) [side 2]
Mass and charge balanced. Transport between compartments.
Compounds:
- Ergosterol ester (yeast specific) (MNXM147104; biggM:ergstest_SC)

The same reaction in each source database:
- BiGG EX_ergstest_SC_e (Ergosterol ester yeast specific exchange): Ergosterol ester  yeast specific C1695H2993O101 [model boundary] = Ergosterol ester  yeast specific C1695H2993O101 [extracellular]
